Organism: Francisella tularensis subsp. holarctica (strain LVS)

Sub-pathway: heme O from protoheme
Step 1 of 1: Protoheme IX farnesyltransferase, gene cyoE (FTL_0195), UniProt Q2A5L1, EC 2.5.1.141
  heme b + (2E,6E)-farnesyl diphosphate + H2O = Fe(II)-heme o + diphosphate [RHEA:28070]
  Location: Cell inner membrane; Multi-pass membrane protein
  Function: Converts heme B (protoheme IX) to heme O by substitution of the vinyl group on carbon 2 of heme B porphyrin ring with a hydroxyethyl farnesyl side group.
  Evidence for the pathway: by sequence model

Pathway: heme O biosynthesis (porphyrin-containing compound metabolism) in Francisella tularensis subsp. holarctica (strain LVS).
